Pathway figure: Abnormal Hedgehog Signaling Pathway Leads to Female Cancers
Paper: The Role of Hedgehog Pathway in Female Cancers. Natalia Garcia, et al. J Cancer Sci Clin Ther. ;4(4):487-498. PMC7654982, F2
Candidate Homo sapiens genes, from OCR of the figure and alias matching: IHH, DHH, SHH, SMO, PTCH1, SUFU
